urea degradation II

Organism: Arabidopsis thaliana
Source: AraCyc 15.0

Identifier: PWY-5704
Pathway class: Urea Degradation
Evidence: experimental
References: PMID 16244137

Summary:
Many organisms possess enzymes for the transformation of urea into ammonia and CO2. This conversion can occur in two distinct routes, catalyzed by the enzymes urea carboxylase or urease. Urea carboxylase has been found in yeast, algae and some bacteria, whereas urease has been described in plants, fungi, and bacteria.

Urease is involved in nitrogen recycling from ureide, purine, and arginine catabolism in plants. Like ureases from other organisms, the Arabidopsis urease is nickel dependent, and a number of accessory proteins are necessary for formation of the active enzyme [PMID 16244137].

Steps:
1. 2 H+ + urea + H2O => 2 ammonium + CO2 (EC 3.5.1.5; UREASE-RXN)
   enzyme: urease, encoded by AT1G67550.1; evidence: experimental, PMID 16244137

Genes (1): URE
